A mathematical model (Mammalia)


Species
- x_1: initial 1e+08
- x_2: initial 0
- x_3: initial 1e-07
- x_4: initial 100000
- x_5: initial 0
- x_6: initial 5e+07
- x_7: initial 0
- x_8: initial 0
- x_9: initial 0
- x_10: initial 0
- x_11: initial 78431.4
- x_12: initial 1111.18
- x_13: initial 3000.5
- x_14: initial 0
- x_15: initial 0
- x_16: initial 18750
- x_17: initial 0
- x_18: initial 0
- x_19: initial 0
- x_20: initial 0
- x_21: initial 0
- x_22: initial 0
- x_23: initial 0
- x_24: initial 1111.11
- x_25: initial 50000
- x_26: initial 0
- x_27: initial 0
- x_28: initial 0
- x_29: initial 0
- x_30: initial 0
- x_31: initial 0
- x_32: initial 0
- x_33: initial 0
- x_34: initial 0
- x_35: initial 0
- x_36: initial 0
- x_37: initial 0
- x_38: initial 275
- x_39: initial 0
- x_40: initial 0
- x_41: initial 0
- x_42: initial 0
- x_43: initial 1.875e+07
- x_44: initial 0
- x_45: initial 0
- x_46: initial 0
- x_47: initial 0
- x_48: initial 0
- x_49: initial 0
- x_50: initial 0
- x_51: initial 0
- x_52: initial 0

Reactions
1. R_1: x_4 + x_51 => x_52
   rate = Beta90 * x_4 * x_51 / volLung
2. R_2: x_52 => x_4 + x_51
   rate = Beta90 * x_52 / K93
3. R_3: x_52 => (nothing)
   rate = Eta100 * x_52
4. R_4: x_23 + x_4 => x_51
   rate = Beta90 * x_4 * x_23 / volLung
5. R_5: x_51 => x_23 + x_4
   rate = Beta90 * x_51 / K93
6. R_6: x_51 => (nothing)
   rate = Eta99 * x_51
7. R_7: x_41 + x_49 => x_50
   rate = Beta90 * x_41 * x_49 / volBlood
8. R_8: x_50 => x_41 + x_49
   rate = Beta90 * x_50 / K93
9. R_9: x_50 => (nothing)
   rate = Eta96 * x_50
10. R_10: x_22 + x_41 => x_49
   rate = Beta90 * x_41 * x_22 / volBlood
11. R_11: x_49 => x_22 + x_41
   rate = Beta90 * x_49 / K93
12. R_12: x_49 => (nothing)
   rate = Eta95 * x_49
13. R_13: x_41 + x_47 => x_48
   rate = Beta90 * x_41 * x_47 / volBlood
14. R_14: x_48 => x_41 + x_47
   rate = Beta90 * x_48 / K90
15. R_15: x_17 + 1000 x_45 => x_18 + 1000 x_47
   rate = Gamma37 * x_17
16. R_16: x_20 => x_18 + 1000 x_47
   rate = v41 * volLymphB
17. R_17: x_18 + 1000 x_47 => x_20
   rate = Gamma40 * x_18
18. R_18: 0.5 x_18 + 500 x_47 + x_48 => 0.5 x_19 + x_48
   rate = Delta38 * x_18 * x_47 / (x_47 + x_48 + 1e-05)
19. R_19: x_42 + x_45 => x_46
   rate = Beta90 * x_42 * x_45 / volBlood
20. R_20: x_46 => x_42 + x_45
   rate = Beta90 * x_46 / K90
21. R_21: x_16 + 1000 x_43 + x_44 => x_17 + x_44 + 1000 x_45
   rate = Delta36 * x_16 * x_44 / (x_43 + x_44 + 1e-05)
22. R_22: x_42 + x_43 => x_44
   rate = Beta90 * x_42 * x_43 / volBlood
23. R_23: x_44 => x_42 + x_43
   rate = Beta90 * x_44 / K90
24. R_24: (nothing) => x_16 + 1000 x_43
   rate = Rho34 * volBlood
25. R_25: 2 x_19 => x_16 + 1000 x_43
   rate = Eta47 * x_19
26. R_26: x_16 + 1000 x_43 + x_44 => x_44
   rate = Eta35 * x_16 * x_43 / (x_43 + x_44 + 1e-05)
27. R_27: x_41 => x_42
   rate = P89 * x_41
28. R_28: x_42 => x_41
   rate = P89 * x_42
29. R_29: x_4 => x_41
   rate = v87 * volLung
30. R_30: x_30 => x_41
   rate = P88 * x_30
31. R_31: x_41 => x_30
   rate = volLung * x_41 * P88 / volBlood
32. R_32: (nothing) => x_40
   rate = v82 * volLung
33. R_33: x_40 => (nothing)
   rate = v83 * volLung
34. R_34: x_38 + x_4 + x_5 => x_38 + x_39 + x_4 + x_5
   rate = Rho80 * volLung * x_38 * x_4 / (ci80 * volLung + x_38) / (c80 * volLung + x_4 + x_5) + Rho80 * volLung * x_38 * x_5 / (ci80 * volLung + x_38) / (c80 * volLung + x_4 + x_5)
35. R_35: x_2 + x_8 => x_2 + x_39 + x_8
   rate = volLung * x_2 * x_8 * q80 / (cii80 * volLung + x_2)
36. R_36: x_39 => (nothing)
   rate = Eta81 * x_39
37. R_37: (nothing) => x_38
   rate = v77 * volLung
38. R_38: x_1 => x_1 + x_38
   rate = q78a * x_1
39. R_39: x_2 => x_2 + x_38
   rate = q78b * x_2
40. R_40: x_38 => (nothing)
   rate = Eta79 * x_38
41. R_41: (nothing) => x_37
   rate = v76 * volBlood
42. R_42: x_37 => (nothing)
   rate = v77 * volBlood
43. R_43: x_10 => x_10 + x_36
   rate = q74 * x_10
44. R_44: x_36 => (nothing)
   rate = Eta75 * x_36 + v76 * volLymphT
45. R_45: x_2 + x_35 + x_39 => x_2 + 2 x_35 + x_39
   rate = c72 * q72a * x_2 * 1 / (x_35 + ci72 * x_39 + c72 * volLung)
46. R_46: x_8 => x_35 + x_8
   rate = q72b * x_8
47. R_47: x_9 => x_35 + x_9
   rate = q72c * x_9
48. R_48: x_7 => x_35 + x_7
   rate = q72d * x_7
49. R_49: x_3 => x_3 + x_35
   rate = q72e * x_3
50. R_50: x_35 => (nothing)
   rate = Eta73 * x_35
51. R_51: (nothing) => x_34
   rate = v70 * volLymphB
52. R_52: x_34 => (nothing)
   rate = v71 * volLymphB
53. R_53: x_7 => x_33 + x_7
   rate = q68a * x_7
54. R_54: x_9 => x_33 + x_9
   rate = q68b * x_9
55. R_55: x_33 => (nothing)
   rate = Eta69 * x_33
56. R_56: (nothing) => x_32
   rate = v66 * volLung
57. R_57: x_32 => (nothing)
   rate = v67 * volLung
58. R_58: (nothing) => x_31
   rate = v64 * volLung
59. R_59: x_31 => (nothing)
   rate = v65 * volLung
60. R_60: x_29 => x_30
   rate = Eta60 * x_29
61. R_61: x_2 + x_29 => x_2 + x_30
   rate = Alpha61 * x_2 * x_29 / (100000 + x_29)
62. R_62: x_27 + x_29 => x_27 + x_30
   rate = Alpha61 * x_27 * x_29 / (100000 + x_29)
63. R_63: x_30 => (nothing)
   rate = k63 * x_30
64. R_64: (nothing) => x_29
   rate = v59 * volLung
65. R_65: x_1 => x_28
   rate = v57 * volLung
66. R_66: x_28 => (nothing)
   rate = v58 * volLung
67. R_67: x_26 + x_29 => x_27 + x_29
   rate = x_26 * x_29 * Delta54 / volLung
68. R_68: x_27 + x_29 + x_8 => 2 x_27 + x_29 + x_8
   rate = x_8 * x_27 / volLung * x_29 * volLung * Mu55 / (cF + x_29) / (cF + FACTOR)
69. R_69: x_27 => (nothing)
   rate = Eta56 * x_27
70. R_70: x_2 + x_25 => x_2 + x_26
   rate = Gamma52 * x_25 * x_2 / (c52 * volLung + x_2)
71. R_71: x_26 => (nothing)
   rate = Eta53 * x_26
72. R_72: x_24 => x_25
   rate = Gamma51 * x_24
73. R_73: x_25 => (nothing)
   rate = Eta85 * x_25
74. R_74: x_11 => x_24
   rate = Rho50 * volLymphT
75. R_75: x_10 + x_11 => x_10 + x_24
   rate = x_10 * x_11 * Delta50 / volLymphT
76. R_76: x_22 => x_23
   rate = P46 * x_22
77. R_77: x_23 => x_22
   rate = volBlood * x_23 * P46 / volLung
78. R_78: x_18 => x_18 + 1e+06 x_22
   rate = x_18
79. R_79: x_20 => x_20 + 1e+06 x_22
   rate = x_20
80. R_80: x_21 => x_21 + 1e+06 x_22
   rate = x_21
81. R_81: x_22 => (nothing)
   rate = Eta49 * x_22
82. R_82: 0.5 x_20 + x_47 + x_48 => 0.5 x_21 + x_47 + x_48
   rate = Delta43 * x_20 * x_47 / (x_47 + x_48 + 1e-05)
83. R_83: x_21 => (nothing)
   rate = Eta44 * x_21
84. R_84: x_20 + x_47 + x_48 => 2 x_20 + x_47 + x_48
   rate = Mu42 * x_20 * x_48 / (x_47 + x_48 + 1e-05)
85. R_85: x_20 => (nothing)
   rate = Eta48 * x_20
86. R_86: x_14 => x_15
   rate = Gamma32 * x_14
87. R_87: x_15 => (nothing)
   rate = Eta33 * x_15
88. R_88: x_9 => x_14
   rate = Gamma31 * x_9
89. R_89: x_12 => x_13
   rate = Gamma23 * x_12
90. R_90: x_13 + x_2 => x_2 + x_7
   rate = Gamma24 * x_13 * x_2 / (c24 * volLung + x_2)
91. R_91: x_13 => (nothing)
   rate = Eta84 * x_13
92. R_92: x_11 => x_12
   rate = Rho21 * volLymphT
93. R_93: x_10 + x_11 => x_10 + x_12
   rate = x_10 * x_11 * Delta21 / volLymphT
94. R_94: x_12 => 2 x_12
   rate = x_12 * Mu22 / (c22 + (x_12 / volLymphT)^2)
95. R_95: (nothing) => x_11
   rate = Rho19 * volLymphT
96. R_96: x_10 => x_10 + x_11
   rate = Mu19 * x_10
97. R_97: x_11 => (nothing)
   rate = Eta20 * x_11
98. R_98: x_4 + x_6 => x_10 + x_4
   rate = Gamma17 * x_6 * x_4 / (c17 * volLung + x_4)
99. R_99: x_29 + x_6 => x_10 + x_29 + x_6
   rate = x_6 / volLymphT / volLung * x_29 * volLymphT * volLung * MuI * Gamma17 / (cF + x_29) / (cI + x_29 / (cF + x_29))
100. R_100: x_10 => (nothing)
   rate = Eta18 * x_10
101. R_101: x_33 + x_39 + x_7 => x_33 + x_39 + x_9
   rate = Delta29 * x_7 * x_33 / (x_33 + fi29 * x_39 + cf29 * volLung)
102. R_102: x_9 => (nothing)
   rate = v30 * volLung
103. R_103: x_33 + x_35 + x_36 + x_38 + x_7 => x_33 + x_35 + x_36 + x_38 + x_8
   rate = x_36 * x_38 * Delta27 / volLung * x_7 / (x_36 + fi27 * x_33 + fii27 * x_35 + cf27 * volLung)
104. R_104: x_1 + x_30 + x_7 => x_1 + x_30 + x_8
   rate = Deltai27 * x_1 * x_30 * x_7 / (10000000 + x_30)
105. R_105: x_2 + x_30 + x_7 => x_2 + x_30 + x_7 + x_8
   rate = Deltai27 * x_2 * x_30 * x_7 / (10000000 + x_30)
106. R_106: x_29 + x_8 => x_29 + 2 x_8
   rate = x_8 * x_8 / volLung * x_29 * volLung * Mu86 / (cF + x_29) / (cf86 + FACTOR)
107. R_107: x_8 => (nothing)
   rate = Eta28 * x_8
108. R_108: x_2 + x_7 => x_2 + 2 x_7
   rate = Mu25 * x_7 * x_2 / (c25 * volLung + x_2)
109. R_109: x_7 => (nothing)
   rate = Eta26 * x_7
110. R_110: x_2 + x_30 + x_7 => x_2 + x_30
   rate = Deltai27 * x_2 * x_7 * x_30 / (10000000 + x_30)
111. R_111: (nothing) => x_6
   rate = Rho15 * volLung
112. R_112: x_4 => x_4 + x_6
   rate = volLung * x_4 * Mu15 / (c15 * volLung + x_4)
113. R_113: x_29 => x_29 + x_6
   rate = x_29 * volLung * Rho21 * MuI / (cF + x_29) / (cI + x_29 / (cF + x_29)) + x_29 * volLung * Rho50 * MuI / (cF + x_29) / (cI + x_29 / (cF + x_29))
114. R_114: x_6 => (nothing)
   rate = Eta16 * x_6
115. R_115: x_29 + x_6 => x_29
   rate = x_6 / volLung * x_29 * volLung * MuI * Gamma17 / (cF + x_29) / (cI + x_29 / (cF + x_29))
116. R_116: x_1 + x_3 + x_4 => x_1 + x_3 + x_4 + x_5
   rate = x_3 * x_1 * x_4 * 25 * k2 / (x_4 + c2 * volLung) / x_3
117. R_117: x_3 + x_5 => x_3 + 2 x_5
   rate = Mu8 * x_3 * x_5 / x_3
118. R_118: x_3 + x_5 => x_3
   rate = Mu8 * x_3 * x_5 * (x_5 / x_3)^2 / ((x_5 / x_3)^2 + K3s^2) / x_3 + x_3 * x_5 * volLung * v14 / x_3 / x_3 + x_3 * x_5 * x_3 / x_3 * (x_5 / x_3)^2 * k3 / ((x_5 / x_3)^2 + K3s^2) / x_3
119. R_119: x_3 + x_5 + x_8 => x_3 + x_8
   rate = x_3 * x_5 * x_3 / x_3 * x_8 * Alpha4 / x_3 / (x_8 / x_3 + c4 * volLung) / x_3
120. R_120: x_4 => 2 x_4
   rate = Mu1 * x_4
121. R_121: x_3 + x_5 => x_3 + x_4 + x_5
   rate = volLung * x_5 * v14 / x_3 + k3 * x_3 * 1 / ((x_5 / x_3)^2 + K3s^2) * x_5 / x_3 * (x_5 / x_3)^2
122. R_122: x_3 + x_5 + x_8 => x_3 + x_4 + x_5 + x_8
   rate = x_3 * x_5 / volLung / x_3 * x_8 * volLung * Alpha4 / x_3 / (x_8 / x_3 + c4 * volLung)
123. R_123: x_2 + x_4 => x_2
   rate = x_2 * x_4 * Alpha5 / volLung
124. R_124: x_1 + x_4 => x_1
   rate = x_1 * x_4 * Alpha6 / volLung
125. R_125: x_4 + x_6 => x_6
   rate = x_4 * x_6 * k7 / volLung
126. R_126: x_1 + 25 x_4 => x_3
   rate = k2 * x_1 * x_4 / (x_4 + c2 * volLung)
127. R_127: x_3 => (nothing)
   rate = v14 * volLung
128. R_128: x_3 + x_5 => x_5
   rate = k3 * x_3 / ((x_5 / x_3)^2 + K3s^2) * (x_5 / x_3)^2
129. R_129: x_3 + x_8 => x_8
   rate = x_3 / volLung * x_8 * volLung * Alpha4 / x_3 / (x_8 / x_3 + c4 * volLung)
130. R_130: x_1 + x_33 + x_39 + x_4 + x_5 => x_1 + x_2 + x_33 + x_39 + x_4 + x_5
   rate = Delta12 * x_1 * x_39 / (x_39 + fi12 * x_33 + cf12 * volLung) * x_4 / (c12 * volLung + x_4 + x_5)
131. R_131: x_1 + x_33 + x_39 + x_4 + x_5 => x_2 + x_33 + x_39 + x_4 + x_5
   rate = Delta12 * x_1 * x_39 / (x_39 + fi12 * x_33 + cf12 * volLung) * x_5 / (c12 * volLung + x_4 + x_5)
132. R_132: x_1 + x_29 => x_2 + x_29
   rate = Deltai12 * x_1 * x_29 / (ci12 + x_29)
133. R_133: x_2 => (nothing)
   rate = Eta13 * x_2
134. R_134: x_2 + x_35 => x_1 + x_35
   rate = Delta11 * x_2 * x_35 / (x_35 + cf11 * volLung)
135. R_135: (nothing) => x_1
   rate = Rho9 * volLung
136. R_136: x_2 => x_1 + x_2
   rate = Mu9 * x_2
137. R_137: x_3 => x_1 + x_3
   rate = Mu9 * w9 * x_3
138. R_138: x_29 => x_1 + x_29
   rate = x_29 * volLung * Mui9 * MuI / (cF + x_29) / (cI + x_29 / (cF + x_29))
139. R_139: x_1 => (nothing)
   rate = Eta10 * x_1
140. R_140: x_1 + x_33 + x_39 + x_4 + x_5 => x_33 + x_39 + x_4 + x_5
   rate = Delta12 * x_39 * x_1 / (x_39 + fi12 * x_33 + cf12 * volLung) * x_4 / (c12 * volLung + x_4 + x_5)

Rules and equations
- APC = (x_1 + x_2) * x_30 / (cAPC + x_30)
- Beta91 = Beta90
- Beta92 = Beta90
- Beta93 = Beta90
- Beta94 = Beta90
- Beta97 = Beta93
- Beta98 = Beta93
- FACTOR = x_8 * x_29 / (cF + x_29)
- INFLAM = MuI * x_29 / (cF + x_29) / (cI + x_29 / (cF + x_29))
- K91 = K90
- K92 = K90
- K94 = K93
- K97 = K93
- K98 = K93
- MA = x_5 / x_3
- MB = x_5 / x_3 * MC
- MC = volLung / vMI
- MD = volLung / volLymphT
- ME = volLymphT / volBlood
- MF = volBlood / volLung
- MG = volLung / volBlood
- MH = volBlood / volLymphB
- MI = volSite / volBlood
- MJ = volLymphB / volBlood
- MK = volBlood / volSite
- q45c = q45b
- v1 = Mu1 * x_4 / volLung
- v10 = Eta10 * x_1 / volLung
- v100 = Eta100 * x_52 / volLung
- v11 = Delta11 * x_2 / volLung * x_35 / (x_35 + cf11 * volLung)
- v12 = Delta12 * x_1 / volLung * (x_4 + x_5) / (c12 * volLung + x_4 + x_5) * x_39 / (x_39 + fi12 * x_33 + cf12 * volLung) + Deltai12 * x_1 / volLung * x_29 / (ci12 + x_29)
- v13 = Eta13 * x_2 / volLung
- v15 = Rho15 + Mu15 * x_4 / (c15 * volLung + x_4) + (Rho21 + Rho50) * INFLAM
- v16 = Eta16 * x_6 / volLung
- v17 = Gamma17 * x_6 / volLung * x_4 / (c17 * volLung + x_4) + Gamma17 * x_6 / volLung * 1 * INFLAM
- v18 = Eta18 * x_10 / volLymphT
- v19 = Rho19 + Mu19 * x_10 / volLymphT
- v2 = k2 * x_1 / volLung * x_4 / (x_4 + c2 * volLung)
- v20 = Eta20 * x_11 / volLymphT
- v21 = Rho21 + Delta21 * x_11 / volLymphT * x_10 / volLymphT
- v22 = Mu22 * x_12 / volLymphT / (c22 + (x_12 / volLymphT)^2)
- v23 = Gamma23 * x_12 / volLymphT
- v24 = Gamma24 * x_13 / volBlood * x_2 / (c24 * volLung + x_2)
- v25 = Mu25 * x_7 / volLung * x_2 / (c25 * volLung + x_2)
- v26 = Eta26 * x_7 / volLung
- v27 = Delta27 * x_7 / volLung * x_38 / volLung * x_36 / (x_36 + fi27 * x_33 + fii27 * x_35 + cf27 * volLung) + Deltai27 * x_7 / volLung * APC
- v28 = Eta28 * x_8 / volLung
- v29 = Delta29 * x_7 / volLung * x_33 / (x_33 + fi29 * x_39 + cf29 * volLung)
- v3 = k3 * x_3 / volLung * (x_5 / x_3)^2 / ((x_5 / x_3)^2 + K3s^2)
- v31 = Gamma31 * x_9 / volLung
- v32 = Gamma32 * x_14 / volBlood
- v33 = Eta33 * x_15 / volLymphB
- v34 = Rho34
- v35 = Eta35 * x_16 / volSite * x_43 / (x_43 + x_44 + 1e-05)
- v36 = Delta36 * x_16 / volSite * x_44 / (x_43 + x_44 + 1e-05)
- v37 = Gamma37 * x_17 / volSite
- v38 = Delta38 * x_18 / volBlood / 2 * x_47 / (x_47 + x_48 + 1e-05)
- v39 = Eta47 * x_19 / volBlood
- v4 = Alpha4 * x_3 / volLung * x_8 / x_3 / (x_8 / x_3 + c4 * volLung)
- v40 = Gamma40 * x_18 / volBlood
- v42 = Mu42 * x_20 / volLymphB * x_48 / (x_47 + x_48 + 1e-05)
- v43 = Delta43 * x_20 / volLymphB / 2 * x_47 / (x_47 + x_48 + 1e-05)
- v44 = Eta44 * x_21 / volLymphB
- v45 = q45a * x_18 / volBlood + q45b * x_20 / volBlood + q45c * x_21 / volBlood
- v46 = P46 * (x_22 / volBlood - x_23 / volLung)
- v47 = Eta47 * x_19 / volBlood
- v48 = Eta48 * x_20 / volLymphB
- v49 = Eta49 * x_22 / volBlood
- v5 = Alpha5 * x_2 / volLung * x_4 / volLung
- v50 = Rho50 + Delta50 * x_11 / volLymphT * x_10 / volLymphT
- v51 = Gamma51 * x_24 / volLymphT
- v52 = Gamma52 * x_25 / volBlood * x_2 / (c52 * volLung + x_2)
- v53 = Eta53 * x_26 / volLung
- v54 = Delta54 * x_26 / volLung * x_29 / volLung
- v55 = Mu55 * x_27 / volLung * FACTOR / (cF + FACTOR)
- v56 = Eta56 * x_27 / volLung
- v6 = Alpha6 * x_1 / volLung * x_4 / volLung
- v60 = Eta60 * x_29 / volLung
- v61 = Alpha61 * x_2 / volLung * x_29 / (c61 + x_29)
- v62 = Alpha61 * x_27 / volLung * x_29 / (c61 + x_29)
- v63 = k63 * x_30 / volLung
- v68 = q68a * x_7 / volLung + q68b * x_9 / volLung
- v69 = Eta69 * x_33 / volLung
- v7 = k7 * x_6 / volLung * x_4 / volLung
- v72 = q72a * x_2 / volLung * c72 * volLung / (x_35 + ci72 * x_39 + c72 * volLung) + q72b * x_8 / volLung + q72c * x_9 / volLung + q72d * x_7 / volLung + q72e * x_3 / volLung
- v73 = Eta73 * x_35 / volLung
- v74 = q74 * x_10 / volLymphT
- v75 = Eta75 * x_36 / volLymphT
- v78 = q78a * x_1 / volLung + q78b * x_2 / volLung
- v79 = Eta79 * x_38 / volLung
- v8 = Mu8 * x_5 / vMI * (1 - (x_5 / x_3)^2 / ((x_5 / x_3)^2 + K3s^2))
- v80 = Rho80 * (x_4 + x_5) / (c80 * volLung + x_4 + x_5) * x_38 / (ci80 * volLung + x_38) + q80 * x_8 * x_2 / (cii80 * volLung + x_2)
- v81 = Eta81 * x_39 / volLung
- v84 = Eta84 * x_13 / volBlood
- v85 = Eta85 * x_25 / volBlood
- v86 = Mu86 * x_8 / volLung * FACTOR / (cf86 + FACTOR)
- v88 = P88 * (x_30 / volLung - x_41 / volBlood)
- v89 = P89 * (x_41 / volBlood - x_42 / volSite)
- v9 = Rho9 + Mu9 * (x_2 / volLung + w9 * x_3 / volLung) + Mui9 * INFLAM
- v90 = Beta90 * (x_42 / volSite * x_43 / volSite - x_44 / volSite / K90)
- v91 = Beta91 * (x_42 / volSite * x_45 / volSite - x_46 / volSite / K91)
- v92 = Beta92 * (x_41 / volSite * x_47 / volSite - x_48 / volSite / K92)
- v93 = Beta93 * (x_41 / volBlood * x_22 / volBlood - x_49 / volBlood / K93)
- v94 = Beta94 * (x_41 / volBlood * x_49 / volBlood - x_50 / volBlood / K94)
- v95 = Eta95 * x_49 / volBlood
- v96 = Eta96 * x_50 / volBlood
- v97 = Beta97 * (x_4 / volLung * x_23 / volLung - x_51 / volLung / K97)
- v98 = Beta98 * (x_4 / volLung * x_51 / volLung - x_52 / volLung / K98)
- v99 = Eta99 * x_51 / volLung
- vMI = volMI * x_3
- volSite = volBlood

Parameters
Alpha4 = 0.5; Alpha5 = 1.25e-07; Alpha6 = 1.25e-08; Alpha61 = 10; Alpha62 = 10; Beta90 = 1000; c2 = 1e+06; c4 = 0.15; c12 = 500000; c15 = 150000; c17 = 10000; c22 = 3000
c24 = 15000; c25 = 100000; c52 = 15000; c55 = 50; c72 = 51; c80 = 5000; cF = 1000; cf11 = 100; cf12 = 150; cf27 = 30; cf28 = 50; cf29 = 2
cf86 = 50; cI = 50; ci12 = 1000; ci72 = 0.05; ci80 = 50; cii80 = 100000; Delta11 = 0.36; Delta12 = 0.4; Delta21 = 0.0001; Delta27 = 0.1; Delta29 = 0.05; Delta36 = 2.4
Delta38 = 2.4; Delta39 = 0; Delta43 = 2.4; Delta50 = 0.0001; Delta54 = 0.001; Delta57 = 0; Deltai12 = 0.009; Deltai27 = 0.001; endpoint = 400; Eta10 = 0.05; Eta13 = 1; Eta14 = 0
Eta16 = 0.01; Eta18 = 0.02; Eta20 = 0.102; Eta26 = 0.3333; Eta28 = 0.3333; Eta30 = 0.3333; Eta33 = 0.3333; Eta35 = 2.4; Eta44 = 1.2; Eta47 = 0.0024; Eta48 = 0.024; Eta49 = 0.048
Eta53 = 0.02; Eta56 = 0.02; Eta58 = 0; Eta60 = 0.001; Eta69 = 2.77; Eta73 = 3.6968; Eta75 = 1.188; Eta79 = 1; Eta81 = 3; Eta83 = 0; Eta84 = 0.3333; Eta85 = 0.02
Eta95 = 4.8; Eta96 = 4.8; Eta99 = 4.8; Eta100 = 4.8; fi12 = 2.333; fi27 = 4.1; fi29 = 0.12; fii27 = 4.8; Gamma17 = 0.2; Gamma23 = 0.9; Gamma24 = 0.9; Gamma31 = 0.3333
Gamma32 = 0.9; Gamma37 = 0.9; Gamma40 = 0.9; Gamma41 = 0.9; Gamma51 = 0.9; Gamma52 = 0.9; k2 = 0.4; k3 = 0.11; K3s = 50; k7 = 1e-07; k63 = 2; K90 = 100
K93 = 100; Mu1 = 0.005; Mu8 = 0.1; Mu9 = 0.04; Mu15 = 0.02; Mu19 = 0.1; Mu22 = 0.9; Mu25 = 0.4; Mu28 = 1; Mu42 = 2.4; Mu55 = 1; Mu59 = 1
Mu86 = 1; MuI = 9; Mui9 = 125000; P46 = 9; P87 = 3; P88 = 3; P89 = 100000; q68a = 0.0029; q68b = 0.0218; q72a = 0.006; q72b = 5e-05; q72c = 0.0001
q72d = 0.0001; q72e = 0.0001; q74 = 0.0035; q78a = 2.75e-06; q78b = 0.0008; q80 = 0.02; q82 = 0; Rho9 = 5000; Rho15 = 500; Rho19 = 1000; Rho21 = 100; Rho34 = 10
Rho50 = 100; Rho80 = 700; v14 = 0; v30 = 0; v41 = 0; v57 = 0; v58 = 0; v59 = 0; v64 = 0; v65 = 0; v66 = 0; v67 = 0
v70 = 0; v71 = 0; v76 = 0; v77 = 0; v82 = 0; v83 = 0; v87 = 0; volBlood = 4500; volLung = 1000; volLymphB = 150; volLymphT = 10; volMA = 1.6e-08
volMI = 1.6e-08; volMR = 8e-09; volT = 2e-09; volTB = 1e-12; w9 = 0.14; c59 = 0; c61 = 0; c62 = 0; cAPC = 0; q45a = 0; q45b = 0

Initial assignments
- c59 = 1e+10 / 10
- c61 = 1000000 / 10
- c62 = 1000000 / 10
- cAPC = 100000000 / 10
- q45a = 10000000 / 10
- q45b = 10000000 / 10

This is Palsson2013 - Fully-integrated immune response model (FIRM) (BioModels BIOMD0000000608).

Organism: Mammalia
Publication: PMID 24074340
Annotated as: GO:0006955

Palsson2013 - Fully-integration immune response model (FIRM)
FIRM (The Fully-integrated Immune Response Modeling) is a hybrid construct incorporating multiple existing models of the immune system [De Boer et al., (1985);Bell, (1970); Marino and Kirschner, (2004) ]. FIRM used a pharmacokinetic / pharmacodynamic modelling approach to combine previously published individual models of humoral and cellular response with antigen exposure. This integrated model has a potential to simulate a range of responses under a variety of conditions, for example, the immune response against tuberculosis infection, blood borne pathogen infection, Spontaneous tumour rejection and influence of regulatory T cells (Treg) on tumour rejection.
The SBML model provided here was generated from the matlab code (provided by the authors). The matlab to SBML conversion was done using MOCCASIN version 1.1.0. This model describes the immune response against tuberculosis (TB) infection and reproduces figure 7 of the reference publication.
Note:The following minor edit to the original matlab code was done during the conversion to SBML: The model had two parameters named k3 and K3. To avoid case-insensitive issues during the conversion, K3 was changed to K3s in the original matlap code before using the conversion software. The matlab code of the model provided by the authors (with the above change) can be obtained from the curation tab.
This model is described in the article:
The development of a fully-integrated immune response model (FIRM) simulator of the immune response through integration of multiple subset models.
Palsson S, Hickling TP, Bradshaw-Pierce EL, Zager M, Jooss K, O'Brien PJ, Spilker ME, Palsson BO, Vicini P.
BMC Syst Biol. 2013 Sep 28;7:95.
Abstract:
BACKGROUND: The complexity and multiscale nature of the mammalian immune response provides an excellent test bed for the potential of mathematical modeling and simulation to facilitate mechanistic understanding. Historically, mathematical models of the immune response focused on subsets of the immune system and/or specific aspects of the response. Mathematical models have been developed for the humoral side of the immune response, or for the cellular side, or for cytokine kinetics, but rarely have they been proposed to encompass the overall system complexity. We propose here a framework for integration of subset models, based on a system biology approach. RESULTS:
A dynamic simulator, the Fully-integrated Immune Response Model (FIRM), was built in a stepwise fashion by integrating published subset models and adding novel features. The approach used to build the model includes the formulation of the network of interacting species and the subsequent introduction of rate laws to describe each biological process. The resulting model represents a multi-organ structure, comprised of the target organ where the immune response takes place, circulating blood, lymphoid T, and lymphoid B tissue. The cell types accounted for include macrophages, a few T-cell lineages (cytotoxic, regulatory, helper 1, and helper 2), and B-cell activation to plasma cells. Four different cytokines were accounted for: IFN-γ, IL-4, IL-10 and IL-12. In addition, generic inflammatory signals are used to represent the kinetics of IL-1, IL-2, and TGF-β. Cell recruitment, differentiation, replication, apoptosis and migration are described as appropriate for the different cell types. The model is a hybrid structure containing information from several mammalian species. The structure of the network was built to be physiologically and biochemically consistent. Rate laws for all the cellular fate processes, growth factor production rates and half-lives, together with antibody production rates and half-lives, are provided. The results demonstrate how this framework can be used to integrate mathematical models of the immune response from several published sources and describe qualitative predictions of global immune system response arising from the integrated, hybrid model. In addition, we show how the model can be expanded to include novel biological findings. Case studies were carried out to simulate TB infection, tumor rejection, response to a blood borne pathogen and the consequences of accounting for regulatory T-cells. CONCLUSIONS:
The final result of this work is a postulated and increasingly comprehensive representation of the mammalian immune system, based on physiological knowledge and susceptible to further experimental testing and validation. We believe that the integrated nature of FIRM has the potential to simulate a range of responses under a variety of conditions, from modeling of immune responses after tuberculosis (TB) infection to tumor formation in tissues. FIRM also has the flexibility to be expanded to include both complex and novel immunological response features as our knowledge of the immune system advances.